Palmitic acid
Organism: Homo sapiens

Receptors in cell-cell communication lists:
- ABCA1 (Phospholipid-transporting ATPase ABCA1): listed by MetaLinksDB; metabolite activation; score 982
- ABCB4 (Phosphatidylcholine translocator ABCB4): listed by MetaLinksDB; metabolite activation; score 912
- ACKR3 (Atypical chemokine receptor 3): listed by MetaLinksDB; metabolite binding; score 467; metabolite activation
- ADORA1 (Adenosine receptor A1): listed by MetaLinksDB; metabolite binding; score 467; metabolite activation
- ADORA2A (Adenosine receptor A2a): listed by MetaLinksDB; metabolite binding; score 467; metabolite activation
- ADORA2B (Adenosine receptor A2b): listed by MetaLinksDB; metabolite binding; score 467; metabolite activation
- ADRA1A (Alpha-1A adrenergic receptor): listed by MetaLinksDB; metabolite binding; score 945; metabolite activation
- ADRA1B (Alpha-1B adrenergic receptor): listed by MetaLinksDB; metabolite binding; score 945; metabolite activation
- ADRA1D (Alpha-1D adrenergic receptor): listed by MetaLinksDB; metabolite binding; score 945; metabolite activation
- ADRA2A (Alpha-2A adrenergic receptor): listed by MetaLinksDB; metabolite binding; score 467; metabolite activation
- ADRA2C (Alpha-2C adrenergic receptor): listed by MetaLinksDB; metabolite binding; score 467; metabolite activation
- ADRB1 (Beta-1 adrenergic receptor): listed by MetaLinksDB; metabolite binding; score 467; metabolite activation
- ADRB2 (Beta-2 adrenergic receptor): listed by MetaLinksDB; metabolite binding; score 467; metabolite activation
- ADRB3 (Beta-3 adrenergic receptor): listed by MetaLinksDB; metabolite binding; score 467; metabolite activation
- AGTR1 (Type-1 angiotensin II receptor): listed by MetaLinksDB; metabolite binding; score 945; metabolite activation
- AGTR2 (Type-2 angiotensin II receptor): listed by MetaLinksDB; metabolite binding; score 467; metabolite activation
- APLNR (Apelin receptor): listed by MetaLinksDB; metabolite binding; score 467; metabolite activation
- AVPR1A (Vasopressin V1a receptor): listed by MetaLinksDB; metabolite binding; score 945; metabolite activation
- AVPR1B (Vasopressin V1b receptor): listed by MetaLinksDB; metabolite binding; score 467; metabolite activation
- AVPR2 (Vasopressin V2 receptor): listed by MetaLinksDB; metabolite binding; score 467; metabolite activation
- BDKRB1 (B1 bradykinin receptor): listed by MetaLinksDB; metabolite binding; score 945; metabolite activation
- BRS3 (Bombesin receptor subtype-3): listed by MetaLinksDB; metabolite binding; score 467; metabolite activation
- CCKAR (Cholecystokinin receptor type A): listed by MetaLinksDB; metabolite binding; score 945; metabolite activation
- CCKBR (Gastrin/cholecystokinin type B receptor): listed by MetaLinksDB; metabolite binding; score 945; metabolite activation
- CCR1 (C-C chemokine receptor type 1): listed by MetaLinksDB; metabolite binding; score 467; metabolite activation
- CCR3 (C-C chemokine receptor type 3): listed by MetaLinksDB; metabolite binding; score 467; metabolite activation
- CCR4 (C-C chemokine receptor type 4): listed by MetaLinksDB; metabolite binding; score 467; metabolite activation
- CCR5 (C-C chemokine receptor type 5): listed by MetaLinksDB; metabolite binding; score 467; metabolite activation
- CCR9 (C-C chemokine receptor type 9): listed by MetaLinksDB; metabolite binding; score 467; metabolite activation
- CNR1 (Cannabinoid receptor 1): listed by MetaLinksDB; metabolite binding; score 511; metabolite activation
- CNR2 (Cannabinoid receptor 2): listed by MetaLinksDB; metabolite binding; score 467; metabolite activation
- CXCR4 (C-X-C chemokine receptor type 4): listed by MetaLinksDB; metabolite binding; score 467; metabolite activation
- CXCR6 (C-X-C chemokine receptor type 6): listed by MetaLinksDB; metabolite binding; score 467; metabolite activation
- DRD2 (Dopamine receptor D2): listed by MetaLinksDB; metabolite binding; score 467; metabolite activation
- DRD3 (Dopamine receptor D3): listed by MetaLinksDB; metabolite binding; score 467; metabolite activation
- DRD4 (Dopamine receptor D4): listed by MetaLinksDB; metabolite binding; score 467; metabolite activation
- DRD5 (Dopamine receptor D5): listed by MetaLinksDB; metabolite binding; score 467; metabolite activation
- EDNRA (Endothelin-1 receptor): listed by MetaLinksDB; metabolite binding; score 945; metabolite activation
- EDNRB (Endothelin receptor type B): listed by MetaLinksDB; metabolite binding; score 945; metabolite activation
- FFAR1 (Free fatty acid receptor 1): listed by MetaLinksDB; metabolite activation; metabolite binding; score 919
- FFAR4 (Free fatty acid receptor 4): listed by MetaLinksDB; metabolite binding; score 952; metabolite activation
- GALR1 (Galanin receptor type 1): listed by MetaLinksDB; metabolite binding; score 467; metabolite activation
- GALR2 (Galanin receptor type 2): listed by MetaLinksDB; metabolite binding; score 467; metabolite activation
- GALR3 (Galanin receptor type 3): listed by MetaLinksDB; metabolite binding; score 467; metabolite activation
- GCGR (Glucagon receptor): listed by MetaLinksDB; metabolite inhibition; score 927
- GHSR (Growth hormone secretagogue receptor type 1): listed by MetaLinksDB; metabolite binding; score 945; metabolite activation
- GNRHR (Gonadotropin-releasing hormone receptor): listed by MetaLinksDB; metabolite binding; score 945; metabolite activation
- GPR119 (Glucose-dependent insulinotropic receptor): listed by MetaLinksDB; metabolite binding; score 467; metabolite activation
- GPR12 (G protein-coupled receptor 12): listed by MetaLinksDB; metabolite binding; score 467; metabolite activation
- GPR135 (G protein-coupled receptor 135): listed by MetaLinksDB; metabolite binding; score 467; metabolite activation
- GPR139 (Probable G protein-coupled receptor 139): listed by MetaLinksDB; metabolite binding; score 467; metabolite activation
- GPR142 (G protein-coupled receptor 142): listed by MetaLinksDB; metabolite binding; score 467; metabolite activation
- GPR148 (Probable G protein-coupled receptor 148): listed by MetaLinksDB; metabolite binding; score 467; metabolite activation
- GPR150 (Probable G protein-coupled receptor 150): listed by MetaLinksDB; metabolite binding; score 467; metabolite activation
- GPR151 (G protein-coupled receptor 151): listed by MetaLinksDB; metabolite binding; score 467; metabolite activation
- GPR173 (Probable G protein-coupled receptor 173): listed by MetaLinksDB; metabolite binding; score 467; metabolite activation
- GPR176 (G protein-coupled receptor 176): listed by MetaLinksDB; metabolite binding; score 467; metabolite activation
- GPR19 (Probable G protein-coupled receptor 19): listed by MetaLinksDB; metabolite binding; score 467; metabolite activation
- GPR22 (G protein-coupled receptor 22): listed by MetaLinksDB; metabolite binding; score 467; metabolite activation
- GPR26 (G protein-coupled receptor 26): listed by MetaLinksDB; metabolite binding; score 467; metabolite activation
- GPR27 (Probable G protein-coupled receptor 27): listed by MetaLinksDB; metabolite binding; score 467; metabolite activation
- GPR3 (G protein-coupled receptor 3): listed by MetaLinksDB; metabolite binding; score 467; metabolite activation
- GPR37 (Prosaposin receptor GPR37): listed by MetaLinksDB; metabolite binding; score 467; metabolite activation
- GPR37L1 (G protein-coupled receptor 37-like 1): listed by MetaLinksDB; metabolite binding; score 467; metabolite activation
- GPR39 (G protein-coupled receptor 39): listed by MetaLinksDB; metabolite binding; score 467; metabolite activation
- GPR45 (Probable G protein-coupled receptor 45): listed by MetaLinksDB; metabolite binding; score 467; metabolite activation
- GPR52 (G protein-coupled receptor 52): listed by MetaLinksDB; metabolite binding; score 467; metabolite activation
- GPR6 (G protein-coupled receptor 6): listed by MetaLinksDB; metabolite binding; score 467; metabolite activation
- GPR61 (G protein-coupled receptor 61): listed by MetaLinksDB; metabolite binding; score 467; metabolite activation
- GPR62 (G protein-coupled receptor 62): listed by MetaLinksDB; metabolite binding; score 467; metabolite activation
- GPR63 (Probable G protein-coupled receptor 63): listed by MetaLinksDB; metabolite binding; score 467; metabolite activation
- GPR65 (G protein-coupled receptor 65): listed by MetaLinksDB; metabolite binding; score 945; metabolite activation
- GPR78 (G protein-coupled receptor 78): listed by MetaLinksDB; metabolite binding; score 467; metabolite activation
- GPR83 (G protein-coupled receptor 83): listed by MetaLinksDB; metabolite binding; score 467; metabolite activation
- GPR84 (G protein-coupled receptor 84): listed by MetaLinksDB; metabolite binding; score 467; metabolite activation
- GPR85 (Probable G protein-coupled receptor 85): listed by MetaLinksDB; metabolite binding; score 467; metabolite activation
- GPR88 (G protein-coupled receptor 88): listed by MetaLinksDB; metabolite binding; score 467; metabolite activation
- GRPR (Gastrin-releasing peptide receptor): listed by MetaLinksDB; metabolite binding; score 945; metabolite activation
- HCRTR1 (Orexin/Hypocretin receptor type 1): listed by MetaLinksDB; metabolite binding; score 945; metabolite activation
- HCRTR2 (Orexin receptor type 2): listed by MetaLinksDB; metabolite binding; score 945; metabolite activation
- HRH2 (Histamine H2 receptor): listed by MetaLinksDB; metabolite binding; score 467; metabolite activation
- HRH3 (Histamine H3 receptor): listed by MetaLinksDB; metabolite binding; score 467; metabolite activation
- HRH4 (Histamine H4 receptor): listed by MetaLinksDB; metabolite binding; score 467; metabolite activation
- HTR1A (5-hydroxytryptamine receptor 1A): listed by MetaLinksDB; metabolite binding; score 467; metabolite activation
- HTR1B (5-hydroxytryptamine receptor 1B): listed by MetaLinksDB; metabolite binding; score 467; metabolite activation
- HTR1E (5-hydroxytryptamine receptor 1E): listed by MetaLinksDB; metabolite binding; score 467; metabolite activation
- HTR1F (5-hydroxytryptamine receptor 1F): listed by MetaLinksDB; metabolite binding; score 467; metabolite activation
- HTR2B (5-hydroxytryptamine receptor 2B): listed by MetaLinksDB; metabolite binding; score 945; metabolite activation
- HTR2C (5-hydroxytryptamine receptor 2C): listed by MetaLinksDB; metabolite binding; score 980; metabolite activation
- HTR4 (5-hydroxytryptamine receptor 4): listed by MetaLinksDB; metabolite binding; score 467; metabolite activation
- HTR5A (5-hydroxytryptamine receptor 5A): listed by MetaLinksDB; metabolite binding; score 467; metabolite activation
- HTR6 (5-hydroxytryptamine receptor 6): listed by MetaLinksDB; metabolite binding; score 467; metabolite activation
- HTR7 (5-hydroxytryptamine receptor 7): listed by MetaLinksDB; metabolite binding; score 467; metabolite activation
- KISS1R (KiSS-1 receptor): listed by MetaLinksDB; metabolite binding; score 945; metabolite activation
- LPAR1 (Lysophosphatidic acid receptor 1): listed by MetaLinksDB; metabolite binding; score 945; metabolite activation
- LPAR2 (Lysophosphatidic acid receptor 2): listed by MetaLinksDB; metabolite binding; score 945; metabolite activation
- LPAR3 (Lysophosphatidic acid receptor 3): listed by MetaLinksDB; metabolite binding; score 945; metabolite activation
- LTB4R (Leukotriene B4 receptor 1): listed by MetaLinksDB; metabolite binding; score 945; metabolite activation
- LTB4R2 (Leukotriene B4 receptor 2): listed by MetaLinksDB; metabolite binding; score 945; metabolite activation
- MC1R (Melanocyte-stimulating hormone receptor): listed by MetaLinksDB; metabolite binding; score 467; metabolite activation
- MC2R (Adrenocorticotropic hormone receptor): listed by MetaLinksDB; metabolite binding; score 467; metabolite activation
- MC3R (Melanocortin receptor 3): listed by MetaLinksDB; metabolite binding; score 467; metabolite activation
- MC4R (Melanocortin receptor 4): listed by MetaLinksDB; metabolite binding; score 467; metabolite activation
- MC5R (Melanocortin receptor 5): listed by MetaLinksDB; metabolite binding; score 467; metabolite activation
- MCHR1 (Melanin-concentrating hormone receptor 1): listed by MetaLinksDB; metabolite binding; score 945; metabolite activation
- MCHR2 (Melanin-concentrating hormone receptor 2): listed by MetaLinksDB; metabolite binding; score 945; metabolite activation
- MLNR (Motilin receptor): listed by MetaLinksDB; metabolite binding; score 945; metabolite activation
- NMBR (Neuromedin-B receptor): listed by MetaLinksDB; metabolite binding; score 945; metabolite activation
- NMUR1 (Neuromedin-U receptor 1): listed by MetaLinksDB; metabolite binding; score 945; metabolite activation
- NMUR2 (Neuromedin-U receptor 2): listed by MetaLinksDB; metabolite binding; score 945; metabolite activation
- NPBWR2 (Neuropeptides B/W receptor type 2): listed by MetaLinksDB; metabolite binding; score 467; metabolite activation
- NPFFR1 (Neuropeptide FF receptor 1): listed by MetaLinksDB; metabolite binding; score 945; metabolite activation
- NPFFR2 (Neuropeptide FF receptor 2): listed by MetaLinksDB; metabolite binding; score 945; metabolite activation
- NPSR1 (Neuropeptide S receptor): listed by MetaLinksDB; metabolite binding; score 945; metabolite activation
- NPY1R (Neuropeptide Y receptor type 1): listed by MetaLinksDB; metabolite binding; score 467; metabolite activation
- NPY2R (Neuropeptide Y receptor type 2): listed by MetaLinksDB; metabolite binding; score 467; metabolite activation
- NPY4R (Neuropeptide Y receptor type 4): listed by MetaLinksDB; metabolite binding; score 467; metabolite activation
- NPY5R (Neuropeptide Y receptor type 5): listed by MetaLinksDB; metabolite binding; score 467; metabolite activation
- NTSR1 (Neurotensin receptor type 1): listed by MetaLinksDB; metabolite binding; score 945; metabolite activation
- NTSR2 (Neurotensin receptor type 2): listed by MetaLinksDB; metabolite binding; score 945; metabolite activation
- OPN1LW (Long-wave-sensitive opsin 1): listed by MetaLinksDB; metabolite binding; score 467; metabolite activation
- OPN1SW (Short-wave-sensitive opsin 1): listed by MetaLinksDB; metabolite binding; score 467; metabolite activation
- OPN3 (Opsin-3): listed by MetaLinksDB; metabolite binding; score 467; metabolite activation
- OPN4 (Melanopsin): listed by MetaLinksDB; metabolite binding; score 945; metabolite activation
- OPN5 (Opsin-5): listed by MetaLinksDB; metabolite binding; score 467; metabolite activation
- OPRD1 (Delta-type opioid receptor): listed by MetaLinksDB; metabolite binding; score 467; metabolite activation
- OPRK1 (Kappa-type opioid receptor): listed by MetaLinksDB; metabolite binding; score 567; metabolite activation
- OPRL1 (Nociceptin receptor): listed by MetaLinksDB; metabolite binding; score 467; metabolite activation
- OPRM1 (Mu-type opioid receptor): listed by MetaLinksDB; metabolite binding; score 567; metabolite activation
- OXTR (Oxytocin receptor): listed by MetaLinksDB; metabolite binding; score 945; metabolite activation
- PRLHR (Prolactin-releasing peptide receptor): listed by MetaLinksDB; metabolite binding; score 467; metabolite activation
- PROKR1 (Prokineticin receptor 1): listed by MetaLinksDB; metabolite binding; score 945; metabolite activation
- PROKR2 (Prokineticin receptor 2): listed by MetaLinksDB; metabolite binding; score 945; metabolite activation
- PTGDR (Prostaglandin D2 receptor): listed by MetaLinksDB; metabolite binding; score 467; metabolite activation
- PTGER1 (Prostaglandin E2 receptor EP1 subtype): listed by MetaLinksDB; metabolite binding; score 945; metabolite activation
- PTGER2 (Prostaglandin E2 receptor EP2 subtype): listed by MetaLinksDB; metabolite binding; score 467; metabolite activation
- PTGER3 (Prostaglandin E2 receptor EP3 subtype): listed by MetaLinksDB; metabolite binding; score 467; metabolite activation
- PTGER4 (Prostaglandin E2 receptor EP4 subtype): listed by MetaLinksDB; metabolite binding; score 467; metabolite activation
- PTGFR (Prostaglandin F2-alpha receptor): listed by MetaLinksDB; metabolite binding; score 945; metabolite activation
- PTGIR (Prostacyclin receptor): listed by MetaLinksDB; metabolite binding; score 467; metabolite activation
- QRFPR (Pyroglutamylated RF-amide peptide receptor): listed by MetaLinksDB; metabolite binding; score 945; metabolite activation
- RHO (Rhodopsin): listed by MetaLinksDB; metabolite binding; score 974; metabolite inhibition; metabolite activation
- RXFP3 (Relaxin-3 receptor 1): listed by MetaLinksDB; metabolite binding; score 467; metabolite activation
- RXFP4 (Relaxin-3 receptor 2): listed by MetaLinksDB; metabolite binding; score 467; metabolite activation
- RXRA (Retinoic acid receptor RXR-alpha): listed by MetaLinksDB; metabolite binding; score 900
- SLC27A1 (Long-chain fatty acid transport protein 1): listed by MetaLinksDB; metabolite activation; score 940
- SLC27A5 (Long-chain fatty acid transport protein 5): listed by MEBOCOST; metabolite transporter
- SSTR1 (Somatostatin receptor type 1): listed by MetaLinksDB; metabolite binding; score 467; metabolite activation
- SSTR2 (Somatostatin receptor type 2): listed by MetaLinksDB; metabolite binding; score 467; metabolite activation
- SSTR4 (Somatostatin receptor type 4): listed by MetaLinksDB; metabolite binding; score 467; metabolite activation
- SSTR5 (Somatostatin receptor type 5): listed by MetaLinksDB; metabolite binding; score 467; metabolite activation
- TAAR1 (Trace amine-associated receptor 1): listed by MetaLinksDB; metabolite binding; score 467; metabolite activation
- TAAR2 (Trace amine-associated receptor 2): listed by MetaLinksDB; metabolite binding; score 467; metabolite activation
- TAAR5 (Trace amine-associated receptor 5): listed by MetaLinksDB; metabolite binding; score 467; metabolite activation
- TAAR6 (Trace amine-associated receptor 6): listed by MetaLinksDB; metabolite binding; score 467; metabolite activation
- TAAR8 (Trace amine-associated receptor 8): listed by MetaLinksDB; metabolite binding; score 467; metabolite activation
- TBXA2R (Thromboxane A2 receptor): listed by MetaLinksDB; metabolite binding; score 945; metabolite activation
- TNFRSF21 (Tumor necrosis factor receptor superfamily member 21): listed by MetaLinksDB; metabolite activation; score 900
- TRHR (Thyrotropin-releasing hormone receptor): listed by MetaLinksDB; metabolite binding; score 945; metabolite activation
- UCP2 (Dicarboxylate carrier SLC25A8): listed by MetaLinksDB; metabolite activation; score 772
- UTS2R (Urotensin-2 receptor): listed by MetaLinksDB; metabolite binding; score 945; metabolite activation